Pathway figure: Comparison of glycolate bioproduction pathways from substrates of interest
Paper: Engineering Escherichia coli for the utilization of ethylene glycol. Aditya Vikram Pandit, et al. Microb Cell Fact. 2021;20:22. PMC7821661, F2

Caption: Comparison of glycolate bioproduction pathways from substrates of interest. a Glycolate can be bioproduced from a variety of different substrates, including (i) xylose, (ii) glucose and (iii) ethylene glycol (EG). Xylose and glucose are the two most commonly studied substrates; however, glycolate production from these substrates is limited by the interconnectedness of the growth and production pathways, as indicated by their topology and low orthogonality scores. Consequently, efficient production of glycolate from either of these compounds necessitates the coupling of growth and glycolate synthesis. Alternatively, EG assimilation lends itself to a branched topology that permits the decoupling of glycolate synthesis and cell growth (high orthogonality score). b Although Escherichia coli (E. coli) cannot naturally assimilate EG, the conversion of EG to glycolate can be introduced via the overexpression of a mutant propanediol oxidoreductase (encoded by fucO) and glycolaldehyde dehydrogenase (encoded by aldA). The subsequent conversion of glycolate to glyoxylate provides a branch point that serves as a metabolic valve. Under fully aerobic conditions, glycolate is converted to glyoxylate and channeled to the central metabolism for growth via glycerate metabolism. Alternatively, under oxygen limiting conditions glycolate accumulates. Oxygen can thus be used for dynamic control of this metabolic valve, thereby decoupling the production of glycolate and biomass. Colours denote the following: exogenous steps (purple), the desired product (red), biomass precursors (green), and metabolic valves (blue). For production from glucose (A (iii)), red arrows are also used to specify the product pathway. DHAP dihydroxyacetone phosphate, 3PG 3-phosphoglycerate, 2PG 2-phosphoglycerate, PEP phosphoenolpyruvate, AcCoA acetyl-CoA, Cit citrate, Icit isocitrate, Akg alpha-ketoglutarate, SucCoA succinyl-CoA, Succ succinate, Fum fumarate, Mal malate, Oaa oxaloacetate, EG ethylene glycol, TSA tatronate semialdehyde
